Organism: Homo sapiens
Source: DIANA-TarBase

Experimentally supported targets (51):
- SERBP1 (SERPINE1 mRNA binding protein 1)
- FBXO21 (F-box protein 21)
- CGAS (cyclic GMP-AMP synthase)
- STOM (stomatin)
- CCDC47 (coiled-coil domain containing 47)
- BCLAF3 (BCLAF1 and THRAP3 family member 3)
- BACH1 (BTB domain and CNC homolog 1)
- POLK (DNA polymerase kappa)
- DCP1A (decapping mRNA 1A)
- BMP2K (BMP2 inducible kinase)
- CELF2 (CUGBP Elav-like family member 2)
- BCLAF1 (BCL2 associated transcription factor 1)
- FAM135A (family with sequence similarity 135 member A)
- TRA2B (transformer 2 beta homolog)
- SIRT1 (sirtuin 1)
- UBE2A (ubiquitin conjugating enzyme E2 A)
- GFPT1 (glutamine--fructose-6-phosphate transaminase 1)
- ATM (ATM serine/threonine kinase)
- NUP54 (nucleoporin 54)
- SLC4A7 (solute carrier family 4 member 7)
- SPATS2 (spermatogenesis associated serine rich 2)
- TULP4 (TUB like protein 4)
- PUM2 (pumilio RNA binding family member 2)
- F13A1 (coagulation factor XIII A chain)
- ITGAV (integrin subunit alpha V)
- ANP32A (acidic nuclear phosphoprotein 32 family member A)
- RALGAPB (Ral GTPase activating protein non-catalytic subunit beta)
- BRWD1 (bromodomain and WD repeat domain containing 1)
- MTNAP1 (mitochondrial nucleoid associated protein 1)
- FOXN2 (forkhead box N2)
- ADAM17 (ADAM metallopeptidase domain 17)
- MEF2A (myocyte enhancer factor 2A)
- TBCEL (tubulin folding cofactor E like)
- ARPP19 (cAMP regulated phosphoprotein 19)
- FAM78A (family with sequence similarity 78 member A)
- SDE2 (spliceosome associated SDE2)
- SYNCRIP (synaptotagmin binding cytoplasmic RNA interacting protein)
- ACSL4 (acyl-CoA synthetase long chain family member 4)
- CIT (citron rho-interacting serine/threonine kinase)
- LSM8 (LSM8 homolog, U6 small nuclear RNA associated)
- SLC12A2 (solute carrier family 12 member 2)
- CYP27C1 (cytochrome P450 family 27 subfamily C member 1)
- ARL6IP1 (ARL6 interacting reticulophagy regulator 1)
- ENPP4 (ectonucleotide pyrophosphatase/phosphodiesterase 4)
- RESF1 (retroelement silencing factor 1)
- PTEN (phosphatase and tensin homolog)
- TMEM214 (transmembrane protein 214)
- UBE4A (ubiquitination factor E4A)
- E2F7 (E2F transcription factor 7)
- CEMIP2 (cell migration inducing hyaluronidase 2)
- OAS2 (2'-5'-oligoadenylate synthetase 2)

microRNA: hsa-miR-548h-5p
